Reaction: (6R)-5,10-methylene-5,6,7,8-tetrahydrofolate (MNXM1102150) + Reduced-ferredoxins (MNXM681091) = (6S)-5-methyl-5,6,7,8-tetrahydrofolate (MNXM1363963) + Oxidized-ferredoxins (MNXM588581)
Not balanced or not checked.
Compounds:
- (6R)-5,10-methylene-5,6,7,8-tetrahydrofolate (MNXM1102150; chebi:15636), C20H21N7O6, charge -2, SMILES NC1=NC2=C(C(=O)N1)N1CN(C3=CC=C(C(=O)N[C@@H](CCC(=O)[O-])C(=O)[O-])C=C3)C[C@H]1CN2
- Reduced-ferredoxins (MNXM681091; seedM:cpd28082), Fe2S2*8, charge 5, SMILES [*][*][Fe+2]1([*][*])S[Fe+3]([*][*])([*][*])S1
- (6S)-5-methyl-5,6,7,8-tetrahydrofolate (MNXM1363963; chebi:18608), C20H23N7O6, charge -2, SMILES CN1C2=C(N=C(N)NC2=O)NC[C@@H]1CNC1=CC=C(C(=O)N[C@@H](CCC(=O)[O-])C(=O)[O-])C=C1
- Oxidized-ferredoxins (MNXM588581; seedM:cpd27757), Fe2S2*8, charge 6, SMILES [*][*][Fe+3]1([*][*])S[Fe+3]([*][*])([*][*])S1

The same reaction in each source database:
- ModelSEED: 5-Methyltetrahydrofolate + Oxidized-ferredoxins = 2 H+ + 5-10-Methylenetetrahydrofolate + Reduced-ferredoxins

Names: RXN-5061.c.riceexp.Oxidized-ferredoxins_Reduced-ferredoxins; methylenetetrahydrofolate reductase (ferredoxin)
EC numbers: 1.5.7.1 (methylenetetrahydrofolate reductase (ferredoxin))
Source identifiers: ModelSEED rxn28000
MetaNetX MNXR178169
